Metabolism of Other Amino Acids:Glutathione metabolism in an organism that the file does not name
Subsystem of OptFlux repository model iCY1106, a genome-scale metabolic model of an organism that the file does not name. It holds 8 reactions and 11 genes.

reaction | equation | compartment | EC | gene rule | PMID
MAL0480: 5-oxoprolinase (ATP-hydrolysing) | adenosine 5'-triphosphate + 2 water + 5-oxo-l-proline → adenosine 5'-diphosphate + orthophosphate + l-glutamate | cytoplasm | 3.5.2.9 | MA-184-467 | -
MAL0481: Glutamate-cysteine ligase | adenosine 5'-triphosphate + l-glutamate + l-cysteine → adenosine 5'-diphosphate + orthophosphate + gamma-l-glutamyl-l-cysteine | cytoplasm | 6.3.2.2 | MA-139-158 | -
MAL0482: Glutathione synthase | glycine + adenosine 5'-triphosphate + gamma-l-glutamyl-l-cysteine → orthophosphate + adenosine 5'-diphosphate + glutathione | extracellular | 6.3.2.3 | MA-334-160 | -
MAL0483: glutathione transferase | glutathione + Organic halide → Hydrogen halide + R-S-Glutathione | extracellular | 2.5.1.18 | MA-184-358 | -
MAL0484: glutathione transferase | glutathione + Organic halide → Hydrogen halide + R-S-Glutathione | mitochondrion | 2.5.1.18 | (MA-189-470) or (MA-190-4) | -
MAL0485: glutathione transferase | glutathione + Organic halide → Hydrogen halide + R-S-Glutathione | cytoplasm | 2.5.1.18 | (MA-213-105) or (MA-334-391) or (MA-184-358) | -
MAL0486: glutathione-disulfide reductase | H+ + NADPH + oxidized glutathione;glutathione disulfide → nicotinamide adenine dinucleotide phosphate + 2 glutathione | cytoplasm | 1.8.1.7 | MA-067-65 | -
MAL0487: glutathione:hydrogen-peroxide oxidoreductase;Glutathione peroxidase | hydrogen peroxide + 2 glutathione → 2 water + oxidized glutathione;glutathione disulfide | cytoplasm | 1.11.1.9 | (MA-120-42) or (MA-120-363) | -